MNXR143323: Phosphatidylserine decarboxylase (Ecoli)

Reaction: 50 CO2 (MNXM13) + Phosphatidylethanolamine (ecoli) (MNXM91271) = Phosphatidylserine (Ecoli) (MNXM91692)
Not balanced or not checked.
EC numbers: 4.1.1.65 (phosphatidylserine decarboxylase)

The same reaction in each source database:
- BiGG PSD_EC (Phosphatidylserine decarboxylase (Ecoli)): CO2 CO2 + 0.02 Phosphatidylethanolamine (ecoli) = H+ + 0.02 Phosphatidylserine (Ecoli)
